Organism: Mus musculus
Source: PhosphoSitePlus regulatory sites

Modified sites with a known effect (1):
- S97 phosphorylation: GGIKRTVsEPSLSGL | function: protein stabilization; molecular association, regulation; ubiquitination | process: cell differentiation, induced; transcription, induced | protein binding: 14-3-3 beta (induced) | note: inhibits ubiquitination, induces transcription of differentiation related genes | PMID 31164154

Protein: Tet2 (tet methylcytosine dioxygenase 2)
Protein type: EC 1.14.11.n2; Oxidoreductase; Tumor suppressor
UniProt: Q4JK59
